Pathway figure: Platelet Rubicon in regulating Platelet activation and thrombosis
Paper: Platelet Rubicon Bidirectional Regulation of GPVI and Integrin αIIbβ3 Signaling Mitigates Stroke Infarction Without Compromising Hemostasis. Xiaoyan Chen, et al. Adv Sci (Weinh). 2026 Mar;13(16). PMC13042973, F8
Candidate Homo sapiens genes, from OCR of the figure and alias matching: LAT, SYK, BTK
Candidate Mus musculus genes, from OCR of the figure and alias matching: Lat, Syk, Btk, Plcg2

Caption: Schematic diagram of platelet Rubicon in regulating Platelet activation and thrombosis. In platelets, Rubicon acts as a molecular switch by dynamically exchanging binding partners to fine‐tune GPVI and integrin downstream signaling. Upon collagen‐induced GPVI activation, Rubicon dissociates from the class III PI3K complex and engages Btk, a critical downstream effector of GPVI. This interaction suppresses excessive Btk recruitment to the GPVI signaling cascade, thereby limiting signal amplification and preventing uncontrolled thrombus formation. Conversely, during integrin‐mediated signaling, Rubicon safeguards Btk stability by inhibiting selective autophagy. Integrin activation triggers pathways that promote autophagic degradation of signaling components, but Rubicon counteracts this process, preserving Btk levels to sustain integrin αIIbβ3‐dependent signaling and ensure thrombus stability. Genetic ablation of platelet Rubicon disrupts this dual regulatory mechanism. In Rubicon‐deficient platelets: Unrestricted Btk recruitment drives exaggerated GPVI responses, resulting in rapid and excessive thrombus formation. Loss of Rubicon‐mediated autophagy inhibition leads to unchecked Btk degradation, impairing integrin signaling and unstable thrombi
